Acsl5, acyl-CoA synthetase long-chain family member 5 (Rattus norvegicus)

Lipid-related gene in the LIPID MAPS Proteome Database (LMP012843). Gene ID 94340. UniProt O88813.

Synonyms: Acs5; Facl5;
Map Location: 1q55
EC Number: 6.2.1.3
Summary: catalyzes the ligation of a fatty acid to produce acyl Co-A; has preferential activity for C16-C18 unsaturated fatty acids [RGD, Feb 2006]
Biophysicochemical Properties: Kinetic parameters: KM=666 uM for ATP ; KM=2.4 uM for CoA ; KM=8.6 uM for palmitate ; Vmax=130 nmol/min/mg enzyme with palmitate as substrate ;
Catalytic Activity: ATP + a long-chain fatty acid + CoA = AMP + diphosphate + an acyl-CoA.
Function: Acyl-CoA synthetases (ACSL) activates long-chain fatty acids for both synthesis of cellular lipids, and degradation via beta-oxidation. ACSL5 may sensitize epithelial cells to apoptosis specifically triggered by the death ligand TRAIL at the villus tip of the crypt-villus axis of the small intestine (By similarity). May have a role in the survival of glioma cells (By similarity). May activate fatty acids from exogenous sources for the synthesis of triacylglycerol destined for intracellular storage. It was suggested that it may also stimulate fatty acid oxidation. Utilizes a wide range of saturated fatty acids with a preference for C16-C18 unsaturated fatty acids. {ECO:0000250, ECO:0000269 PubMed:16263710, ECO:0000269 PubMed:17761945, ECO:0000269 PubMed:9722683}.
Induction: Expression decreases in response to fast and increases after high sucrose diet
Similarity: Belongs to the ATP-dependent AMP-binding enzyme family
Subcellular Location: Mitochondrion . Endoplasmic reticulum . Mitochondrion outer membrane ; Single-pass type III membrane protein . Endoplasmic reticulum membrane ; Single-pass type III membrane protein .
Tissue Specificity: Expressed most abundantly in the small intestine, and to a much lesser extent in the lung, liver, adrenal gland, adipose tissue and kidney
KEGG pathways: Adipocytokine signaling pathway; Fatty acid biosynthesis; Fatty acid degradation; Fatty acid metabolism; Metabolic pathways; PPAR signaling pathway; Peroxisome; beta-Oxidation, acyl-CoA synthesis
GO function: ATP binding (IEA); long-chain fatty acid-CoA ligase activity (IDA)
GO process: cellular response to insulin stimulus (IEP); fatty acid metabolic process (TAS); fatty acid transport (IGI); long-chain fatty acid metabolic process (IDA); phospholipid biosynthetic process (IGI); positive regulation of fatty acid beta-oxidation (IGI); positive regulation of plasma membrane long-chain fatty acid transport (IDA); positive regulation of triglyceride biosynthetic process (IDA); response to cholesterol (IEP); response to glucose (IEP); response to nutrient (IEP); response to sucrose (IEP)
GO component: endoplasmic reticulum (IEA); integral component of membrane (IEA); mitochondrial outer membrane (IEA); mitochondrion (IDA)
Domains: AMP-binding, conserved site; AMP-dependent synthetase/ligase